OptFlux repository model iOD907: Inositol phosphate metabolism
Organism: Kluyveromyces lactis NRRL Y-1140
12 reactions and 14 genes.

- C00001 H2O + C05981 Phosphatidylinositol-3,4,5-trisphosphate <=> C04637_1-Phosphatidyl-D-myo-inositol 4,5-bisphosphate_C11H19O19P3R2 + C00009 Orthophosphate in the cytoplasmic. R04513 C3 (Phosphatidylinositol-3,4,5-trisphosphate+H2O<=>1-Phosphatidyl-D-myo-inositol4,5-bisphosphate+Orthophosphate) (EC 3.1.3.67), encoded by TEP1_KLULA_KLLA0F24288g.
- C00001 H2O + C04637_1-Phosphatidyl-D-myo-inositol 4,5-bisphosphate_C11H19O19P3R2 => C01277_1-Phosphatidyl-1D-myo-inositol 4-phosphate_C11H18O16P2R2 + C00009 Orthophosphate in the cytoplasmic. R04404 C3 (1-Phosphatidyl-D-myo-inositol4,5-bisphosphate+H2O=>1-Phosphatidyl-1D-myo-inositol4-phosphate+Orthophosphate) (EC 3.1.3.36), encoded by INP51_KLULA_KLLA0D13860g or INP53_KLULA_KLLA0F23551g or INP54_KLULA_KLLA0F24772g.
- C00002 ATP + C01277_1-Phosphatidyl-1D-myo-inositol 4-phosphate_C11H18O16P2R2 => C00008 ADP + C04637_1-Phosphatidyl-D-myo-inositol 4,5-bisphosphate_C11H19O19P3R2 in the cytoplasmic. R03469 C3 (ATP+1-Phosphatidyl-1D-myo-inositol4-phosphate=>ADP+1-Phosphatidyl-D-myo-inositol4,5-bisphosphate) (EC 2.7.1.68), encoded by MSS4_KLULA_KLLA0A04301g.
- C00002 ATP + C01245_D-myo-Inositol 1,4,5-trisphosphate_C6H15O15P3 <=> C11555_1D-myo-Inositol 1,4,5,6-tetrakisphosphate_C6H16O18P4 + C00008 ADP in the cytoplasmic. R05800 C3 (ATP+D-myo-Inositol1,4,5-trisphosphate<=>ADP+1D-myo-Inositol1,4,5,6-tetrakisphosphate) (EC 2.7.1.151), encoded by ARG82_KLULA_KLLA0D17402g.
- C00002 ATP + C04549_1-Phosphatidyl-1D-myo-inositol 3-phosphate_C11H18O16P2R2 <=> C11556_1-Phosphatidyl-1D-myo-inositol 3,5-bisphosphate_C11H19O19P3R2 + C00008 ADP in the cytoplasmic. R05802 C3 (ATP+1-Phosphatidyl-1D-myo-inositol3-phosphate<=>ADP+1-Phosphatidyl-1D-myo-inositol3,5-bisphosphate) (EC 2.7.1.150), encoded by FAB1_KLULA_KLLA0D04598g.
- C00002 ATP + C11555_1D-myo-Inositol 1,4,5,6-tetrakisphosphate_C6H16O18P4 <=> C00008 ADP + C01284_1D-myo-Inositol 1,3,4,5,6-pentakisphosphate_C6H17O21P5 in the cytoplasmic. R05801 C3 (ATP+1D-myo-Inositol1,4,5,6-tetrakisphosphate<=>ADP+1D-myo-Inositol1,3,4,5,6-pentakisphosphate) (EC 2.7.1.151), encoded by ARG82_KLULA_KLLA0D17402g.
- C01204_Phytic acid_C6H18O24P6 + C00008 ADP => C00002 ATP + C01284_1D-myo-Inositol 1,3,4,5,6-pentakisphosphate_C6H17O21P5 in the cytoplasmic. R05202 C3 (Phyticacid+ADP=>1D-myo-Inositol1,3,4,5,6-pentakisphosphate+ATP) (EC 2.7.1.158), encoded by IPK1_KLLA0E12673g.
- C01194 1-Phosphatidyl-D-myo-inositol + C00002 ATP => C01277_1-Phosphatidyl-1D-myo-inositol 4-phosphate_C11H18O16P2R2 + C00008 ADP in the cytoplasmic. R03361 C3 (ATP+1-Phosphatidyl-D-myo-inositol=>ADP+1-Phosphatidyl-1D-myo-inositol4-phosphate) (EC 2.7.1.67), encoded by PIK1_KLULA_KLLA0C02387g or LSB6_KLULA_KLLA0F14080g.
- C01194 1-Phosphatidyl-D-myo-inositol + C00002 ATP => C00008 ADP + C04549_1-Phosphatidyl-1D-myo-inositol 3-phosphate_C11H18O16P2R2 in the cytoplasmic. R03362 C3 (ATP+1-Phosphatidyl-D-myo-inositol=>ADP+1-Phosphatidyl-1D-myo-inositol3-phosphate) (EC 2.7.1.137), encoded by VPS34_KLULA_KLLA0D18645g.
- C00001 H2O + C04549_1-Phosphatidyl-1D-myo-inositol 3-phosphate_C11H18O16P2R2 => C01194 1-Phosphatidyl-D-myo-inositol + C00009 Orthophosphate in the cytoplasmic. R03363 C3 (1-Phosphatidyl-1D-myo-inositol3-phosphate+H2O=>1-Phosphatidyl-D-myo-inositol+Orthophosphate) (EC 3.1.3.64), encoded by SAC1_KLULA_KLLA0B14388g or YMR1_KLULA_KLLA0E05853g.
- C00001 H2O + C04637_1-Phosphatidyl-D-myo-inositol 4,5-bisphosphate_C11H19O19P3R2 <=> C01245_D-myo-Inositol 1,4,5-trisphosphate_C6H15O15P3 + C00641 1,2-Diacyl-sn-glycerol in the cytoplasmic. R03435 C3 (1-Phosphatidyl-D-myo-inositol4,5-bisphosphate+H2O<=>D-myo-Inositol1,4,5-trisphosphate+1,2-Diacyl-sn-glycerol) (EC 3.1.4.11), encoded by PLC1_KLULA_KLLA0D00638g.
- C00001 H2O + C04062_D-myo-Inositol 1,3-bisphosphate_C6H14O12P2 => C01177_Inositol 1-phosphate_C6H13O9P + C00009 Orthophosphate in the cytoplasmic. R03330 C3 (D-myo-Inositol1,3-bisphosphate+H2O=>Inositol1-phosphate+Orthophosphate) (EC 3.1.3.64), encoded by SAC1_KLULA_KLLA0B14388g or YMR1_KLULA_KLLA0E05853g.